Organism: Homo sapiens

Steps in order:

Reaction 1: MUS81 binds EME1, EME2
Equation: EME1,EME2 + 2 MUS81 -> MUS81:EME1, (MUS81:EME2)
Takes place in: nucleoplasm
MUS81 binds EME1 (MMS4) to form an evolutionarily conserved endonuclease complex involved in processing of aberrant replication intermediates and the cleavage of homologous recombination intermediates (Ciccia et al. 2003, Ogrunc and Sancar 2003). MUS81 can also form an endonuclease complex with EME2. EME2 is 40% identical to EME1 at the amino acid level and the MUS81:EME2 complex likely functions in a similar way to the MUS81:EME1 complex (Ciccia et al. 2007).
Where:
  EME1,EME2 = any of EME1, EME2
  MUS81:EME1, (MUS81:EME2) = any of MUS81:EME1, MUS81:EME2
  MUS81:EME1 = complex of EME1, MUS81
  MUS81:EME2 = complex of EME2, MUS81
References, PMID: 12721304, 12686547, 17289582
Followed by: step 3, step 2

Reaction 2: SLX1A:SLX4 binds MUS81:EME1,(MUS81:EME2)
Equation: MUS81:EME1, (MUS81:EME2) + SLX1A:SLX4 -> SLX1A:SLX4:MUS81:EME1,(MUS81:EME2)
Takes place in: nucleoplasm
SLX1A (SLX1) and SLX4 constitutively form a heterodimeric endonucleolytic complex that possesses a robust Holliday junction resolvase activity (Fekairi et al. 2009). SLX1A:SLX4 can form a complex with the MUS81:EME1 (and likely MUS81:EME2) complex, named SLX-MUS, through direct interaction of SLX4 with MUS81 (Fekairi et al. 2009, Wyatt et al. 2013). SLX-MUS is a more efficient and coordinated resolvase of Holliday junctions than SLX1A:SLX4 or MUS81:EME1 (or MUS81:EME2) (Wyatt et al. 2013).
Where:
  SLX1A:SLX4 = complex of SLX1A, SLX4
  SLX1A:SLX4:MUS81:EME1,(MUS81:EME2) = complex of MUS81:EME1, (MUS81:EME2), SLX1A:SLX4
References, PMID: 24076221, 19596236
Followed by: step 6

Reaction 3: MUS81:EME1,EME2 cleaves D-loop
Equation: Extended D-Loop:p-MRN:p-S1981,Ac-K3016-ATM:KAT5:EXO1,DNA2:BLM,WRN:p-S990,Ac-K1249-BRIP1:p-BRCA1-C complex:PALB2:p-T3387-BRCA2:SEM1:p-T309-RAD51:RAD51AP1:CX3 complex -> Cleaved D-Loop:p-MRN:p-S1981,Ac-K3016-ATM:KAT5:EXO1,DNA2:BLM,WRN:p-BRCA1-C complex:PALB2:p-T3387-BRCA2:p-T309-RAD51:RAD51AP1:CX3 complex
Takes place in: nucleoplasm
Catalyst: MUS81:EME1, (MUS81:EME2), DNA endonuclease activity
The complex of MUS81 and EME1 or EME2 acts as an endonuclease and processes D-loops by cleaving the sister chromatid strand complementary to the invading strand at the junction point. MUS81:EME2 complex has a higher catalytic activity than MUS81:EME1 complex and, in vitro, cleaves D-loops at several other sites in addition to the junction point (Osman et al. 2003, Pepe and West 2014). The yeast Mus81:Eme1 (Mus81:Mms4) complex also acts on D-loops (Schwartz et al. 2012).
Where:
  Extended D-Loop:p-MRN:p-S1981,Ac-K3016-ATM:KAT5:EXO1,DNA2:BLM,WRN:p-S990,Ac-K1249-BRIP1:p-BRCA1-C complex:PALB2:p-T3387-BRCA2:SEM1:p-T309-RAD51:RAD51AP1:CX3 complex = complex of Extended D-Loop:p-MRN:p-S1981,Ac-K3016-ATM:KAT5:EXO1,DNA2:BLM,WRN:p-S990,Ac-K1249-BRIP1:p-BRCA1-C complex:PALB2:p-T3387-BRCA2:SEM1:p-T309-RAD51:RAD51AP1, CX3 complex
  Extended D-Loop:p-MRN:p-S1981,Ac-K3016-ATM:KAT5:EXO1,DNA2:BLM,WRN:p-S990,Ac-K1249-BRIP1:p-BRCA1-C complex:PALB2:p-T3387-BRCA2:SEM1:p-T309-RAD51:RAD51AP1 = complex of p-S990,Ac-K1249-BRIP1, KAT5, BRCA1-C complex:PALB2:p-T3387-BRCA2:SEM1:p-T309-RAD51:RAD51AP1, Extended D-loop, p-MRN, EXO1,DNA2:BLM,WRN, p-S1981,Ac-K3016-ATM, BCDX2 complex
  p-S990,Ac-K1249-BRIP1: with O-phospho-L-serine at 990, N6-acetyl-L-lysine at 1249
  BRCA1-C complex:PALB2:p-T3387-BRCA2:SEM1:p-T309-RAD51:RAD51AP1 = complex of BRCA1-C complex, RAD51AP1, SEM1:p-T3387-BRCA2:p-T309-RAD51 complex, PALB2
  BRCA1-C complex = complex of p-5S-BRCA1:p-2T-BARD1, p-S327,T847,T859-RBBP8 homotetramer
  p-5S-BRCA1:p-2T-BARD1 = any of p-S988,S1387,S1423,S1457,S1524-BRCA1:p-T714,T734-BARD1, K6PolyUb,p-5S-BRCA1:K6PolyUb,p-2T-BARD1
  p-S988,S1387,S1423,S1457,S1524-BRCA1:p-T714,T734-BARD1 = complex of p-T714,T734-BARD1, p-5S-BRCA1
  p-T714,T734-BARD1: with O-phospho-L-threonine at 714, O-phospho-L-threonine at 734
  p-5S-BRCA1: with O-phospho-L-serine at 988, O-phospho-L-serine at 1387, O-phospho-L-serine at 1423, O-phospho-L-serine at 1457, O-phospho-L-serine at 1524
  K6PolyUb,p-5S-BRCA1:K6PolyUb,p-2T-BARD1 = complex of K6PolyUb,p-T714,T734-BARD1, K6PolyUb,p-5S-BRCA1
  K6PolyUb,p-T714,T734-BARD1: with ubiquitinylated lysine, O-phospho-L-threonine at 714, O-phospho-L-threonine at 734
  K6PolyUb,p-5S-BRCA1: with O-phospho-L-serine at 988, O-phospho-L-serine at 1387, O-phospho-L-serine at 1423, O-phospho-L-serine at 1457, O-phospho-L-serine at 1524, ubiquitinylated lysine
  p-S327,T847,T859-RBBP8 homotetramer = complex of 4 p-S327,T847,T859-RBBP8
  p-S327,T847,T859-RBBP8: with O-phospho-L-serine at 327, O-phospho-L-threonine at 847, O-phospho-L-threonine at 859
  SEM1:p-T3387-BRCA2:p-T309-RAD51 complex = complex of p-T3387-BRCA2:SEM1, 6 p-T309-RAD51
  p-T3387-BRCA2:SEM1 = complex of p-T3387-BRCA2, SEM1
  p-T3387-BRCA2: with O-phospho-L-threonine at 3387
  p-T309-RAD51: with O-phospho-L-threonine at 309
  p-MRN = complex of MRE11A, p-S343-NBN, RAD50
  p-S343-NBN: with O-phospho-L-serine at 343
  EXO1,DNA2:BLM,WRN = any of DNA2:BLM:TOP3A:RMI1:RMI2, EXO1:BLM,WRN, DNA2:WRN
  DNA2:BLM:TOP3A:RMI1:RMI2 = complex of dna2 endonuclease, BTRR complex
  BTRR complex = complex of BLM, RMI2, TOP3A, RMI1
  EXO1:BLM,WRN = complex of BLM,WRN, EXO1
  BLM,WRN = any of BLM, WRN
  DNA2:WRN = complex of dna2 endonuclease, WRN
  p-S1981,Ac-K3016-ATM: with O-phospho-L-serine at 1981, N6-acetyl-L-lysine at 3016
  BCDX2 complex = complex of RAD51D, XRCC2, RAD51C, RAD51B
  CX3 complex = complex of RAD51C, XRCC3
  Cleaved D-Loop:p-MRN:p-S1981,Ac-K3016-ATM:KAT5:EXO1,DNA2:BLM,WRN:p-BRCA1-C complex:PALB2:p-T3387-BRCA2:p-T309-RAD51:RAD51AP1:CX3 complex = complex of Cleaved D-Loop:p-MRN:p-S1981,Ac-K3016-ATM:KAT5:EXO1,DNA2:BLM,WRN:p-BRCA1-C complex:PALB2:p-T3387-BRCA2:p-T309-RAD51:RAD51AP1, CX3 complex
  Cleaved D-Loop:p-MRN:p-S1981,Ac-K3016-ATM:KAT5:EXO1,DNA2:BLM,WRN:p-BRCA1-C complex:PALB2:p-T3387-BRCA2:p-T309-RAD51:RAD51AP1 = complex of p-S990,Ac-K1249-BRIP1, KAT5, BRCA1-C complex:PALB2:p-T3387-BRCA2:SEM1:p-T309-RAD51:RAD51AP1, Cleaved D-loop, p-MRN, EXO1,DNA2:BLM,WRN, p-S1981,Ac-K3016-ATM, BCDX2 complex
References, PMID: 24371268, 22645308, 14527420
Follows, from another pathway: D-loop extension by DNA polymerases
Followed by: step 4

Reaction 4: Resolution of D-loops cleaved by MUS81:EME1 or MUS81:EME2
Equation: Cleaved D-Loop:p-MRN:p-S1981,Ac-K3016-ATM:KAT5:EXO1,DNA2:BLM,WRN:p-BRCA1-C complex:PALB2:p-T3387-BRCA2:p-T309-RAD51:RAD51AP1:CX3 complex -> RAD51AP1 + p-MRN + CX3 complex + p-5S-BRCA1:p-2T-BARD1 + p-S327,T847,T859-RBBP8 homotetramer + dsDNA with crossover + BCDX2 complex + PALB2 + KAT5 + EXO1,DNA2:BLM,WRN + SEM1:p-T3387-BRCA2:p-T309-RAD51 complex + Sister Chromatid Arm with Crossover + p-S1981,Ac-K3016-ATM
Takes place in: nucleoplasm
Based on studies in yeast, D-loop cleavage by MUS81 in complex with EME1 or EME2 always produces crossovers between sister chromatids (Osman et al. 2003). The identity of the DNA polymerase(s) and ligase(s) that complete DNA repair synthesis and ligation after MUS81:EME1 or MUS81:EME2 cleavage of D-loops has not been determined.
References, PMID: 14527420

Reaction 5: Ligation of DNA and formation of Holliday structures following repair synthesis
Equation: Extended D-Loop:p-MRN:p-S1981,Ac-K3016-ATM:KAT5:EXO1,DNA2:BLM,WRN:p-S990,Ac-K1249-BRIP1:p-BRCA1-C complex:PALB2:p-T3387-BRCA2:SEM1:p-T309-RAD51:RAD51AP1:CX3 complex -> Holliday Junction:p-MRN:p-S1981,Ac-K3016-ATM:KAT5:EXO1,DNA2:BLM,WRN:p-S990,Ac-K1249-BRIP1:p-BRCA1-C complex:PALB2:p-T3387-BRCA2:SEM1:p-T309-RAD51:RAD51AP1:CX3 complex
Takes place in: nucleoplasm
Ligation of the crossed-strand intermediate results in the formation of double Holliday junctions with two crossovers. In humans, the identity of the ligase activity involved in this process is not known (reviewed by Ciccia and Elledge 2010).
Where:
  Holliday Junction:p-MRN:p-S1981,Ac-K3016-ATM:KAT5:EXO1,DNA2:BLM,WRN:p-S990,Ac-K1249-BRIP1:p-BRCA1-C complex:PALB2:p-T3387-BRCA2:SEM1:p-T309-RAD51:RAD51AP1:CX3 complex = complex of CX3 complex, Holliday Junction:p-MRN:p-S1981,Ac-K3016-ATM:KAT5:EXO1,DNA2:BLM,WRN:p-S990,Ac-K1249-BRIP1:p-BRCA1-C complex:PALB2:p-T3387-BRCA2:p-T309-RAD51:RAD51AP1
  Holliday Junction:p-MRN:p-S1981,Ac-K3016-ATM:KAT5:EXO1,DNA2:BLM,WRN:p-S990,Ac-K1249-BRIP1:p-BRCA1-C complex:PALB2:p-T3387-BRCA2:p-T309-RAD51:RAD51AP1 = complex of p-S990,Ac-K1249-BRIP1, KAT5, BRCA1-C complex:PALB2:p-T3387-BRCA2:SEM1:p-T309-RAD51:RAD51AP1, p-MRN, EXO1,DNA2:BLM,WRN, Holliday Junction, p-S1981,Ac-K3016-ATM, BCDX2 complex
References, PMID: 20965415
Follows, from another pathway: D-loop extension by DNA polymerases
Followed by: step 6, step 9

Reaction 6: Cleavage of Holliday junctions by GEN1 or SLX1A:SLX4:MUS81:EME1,(MUS81:EME2)
Equation: Holliday Junction:p-MRN:p-S1981,Ac-K3016-ATM:KAT5:EXO1,DNA2:BLM,WRN:p-S990,Ac-K1249-BRIP1:p-BRCA1-C complex:PALB2:p-T3387-BRCA2:SEM1:p-T309-RAD51:RAD51AP1:CX3 complex -> Cleaved Holliday Junction:p-MRN:p-S1981,Ac-K3016-ATM:KAT5:EXO1,DNA2:BLM,WRN:p-BRCA1-C complex:PALB2:p-T3387-BRCA2:SEM1:p-T309-RAD51:RAD51AP1:CX3 complex
Takes place in: nucleoplasm
Catalyst: SLX1A:SLX4:MUS81:EME1,(MUS81:EME2),GEN1, DNA endonuclease activity
Holliday junctions are efficiently cleaved either by GEN1 endonuclease or the SLX-MUS complex, composed of the SLX1A:SLX4 heterodimer and the heterodimer of MUS81 and EME1 (or, possibly, EME2). Both SLX1A:SLX4 and MUS1:EME1,EME2 possess endonucleolytic activity and act in a coordinated fashion. SLX1A:SLX4 cleaves the double Holliday junction first, which is followed by MUS81:EME1 (or MUS81:EME2) mediated cleavage of the incised Holliday junction. Cleavage by both GEN1 and SLX-MUS predominantly leads to exchange of genetic material between sister chromatids, creating crossover products (Wyatt et al. 2013, Sarbajna et al. 2014).
Where:
  Cleaved Holliday Junction:p-MRN:p-S1981,Ac-K3016-ATM:KAT5:EXO1,DNA2:BLM,WRN:p-BRCA1-C complex:PALB2:p-T3387-BRCA2:SEM1:p-T309-RAD51:RAD51AP1:CX3 complex = complex of Cleaved Holliday Junction:p-MRN:p-S1981,Ac-K3016-ATM:KAT5:EXO1,DNA2:BLM,WRN:p-BRCA1-C complex:PALB2:p-T3387-BRCA2:p-T309-RAD51:RAD51AP1, CX3 complex
  Cleaved Holliday Junction:p-MRN:p-S1981,Ac-K3016-ATM:KAT5:EXO1,DNA2:BLM,WRN:p-BRCA1-C complex:PALB2:p-T3387-BRCA2:p-T309-RAD51:RAD51AP1 = complex of p-S990,Ac-K1249-BRIP1, KAT5, BRCA1-C complex:PALB2:p-T3387-BRCA2:SEM1:p-T309-RAD51:RAD51AP1, cleaved Holliday structure, p-MRN, EXO1,DNA2:BLM,WRN, p-S1981,Ac-K3016-ATM, BCDX2 complex
  SLX1A:SLX4:MUS81:EME1,(MUS81:EME2),GEN1 = any of SLX1A:SLX4:MUS81:EME1,(MUS81:EME2), GEN1
References, PMID: 24076221, 24831703
Followed by: step 7

Reaction 7: Resolution of Holliday junctions cleaved by GEN1 or SLX1A:SLX4:MUS81:EME1,(MUS81:EME2)
Equation: Cleaved Holliday Junction:p-MRN:p-S1981,Ac-K3016-ATM:KAT5:EXO1,DNA2:BLM,WRN:p-BRCA1-C complex:PALB2:p-T3387-BRCA2:SEM1:p-T309-RAD51:RAD51AP1:CX3 complex -> p-S990,Ac-K1249-BRIP1 + RAD51AP1 + p-MRN + CX3 complex + p-5S-BRCA1:p-2T-BARD1 + p-S327,T847,T859-RBBP8 homotetramer + dsDNA with crossover + BCDX2 complex + PALB2 + KAT5 + EXO1,DNA2:BLM,WRN + SEM1:p-T3387-BRCA2:p-T309-RAD51 complex + Sister Chromatid Arm with Crossover + p-S1981,Ac-K3016-ATM
Takes place in: nucleoplasm
The identity of DNA ligases that ligate DNA strands generated during cleavage of Holliday junctions by GEN1 or the SLX-MUS complex (composed of SLX1A:SLX4 heterodimer and MUS81:EME1 or possibly MUS81:EME2 heterodimer) is not known. The resolvase activity of GEN1 or SLX-MUS predominantly results in the generation of crossover products, with exchange of genetic material between sister chromatids (Wyatt et al. 2013).
References, PMID: 24076221

Reaction 8: SPIDR binds BLM:TOP3A:RMI1:RMI2
Equation: SPIDR + BTRR complex -> BLM:TOP3A:RMI1:RMI2:SPIDR
Takes place in: nucleoplasm
SPIDR binds the BTRR complex (BLM:TOP3A:RMI1:RMI2) through a direct interaction with BLM. SPIDR also interacts with RAD51, thereby connecting the BTRR complex with Holliday Junctions (Wan et al. 2013).
Where:
  BLM:TOP3A:RMI1:RMI2:SPIDR = complex of SPIDR, BTRR complex
References, PMID: 23509288
Followed by: step 9

Reaction 9: BLM mediates dissolution of double Holliday junction
Equation: ATP [nucleoplasm] + Holliday Junction:p-MRN:p-S1981,Ac-K3016-ATM:KAT5:EXO1,DNA2:BLM,WRN:p-S990,Ac-K1249-BRIP1:p-BRCA1-C complex:PALB2:p-T3387-BRCA2:SEM1:p-T309-RAD51:RAD51AP1:CX3 complex [nucleoplasm] + H2O [nucleoplasm] -> p-S990,Ac-K1249-BRIP1 [nucleoplasm] + ADP [nucleoplasm] + RAD51AP1 [nucleoplasm] + p-MRN [nucleoplasm] + Sister Chromatid [chromosome] + CX3 complex [nucleoplasm] + p-5S-BRCA1:p-2T-BARD1 [nucleoplasm] + p-S327,T847,T859-RBBP8 homotetramer [nucleoplasm] + BCDX2 complex [nucleoplasm] + PALB2 [nucleoplasm] + Double Strand DNA [nucleoplasm] + KAT5 [nucleoplasm] + EXO1,DNA2:BLM,WRN [nucleoplasm] + Pi [nucleoplasm] + SEM1:p-T3387-BRCA2:p-T309-RAD51 complex [nucleoplasm] + p-S1981,Ac-K3016-ATM [nucleoplasm]
Catalyst: BLM:TOP3A:RMI1:RMI2:SPIDR [nucleoplasm], helicase activity (active unit: BTRR complex)
Activators (+): Holliday Junction:p-MRN:p-S1981,Ac-K3016-ATM:KAT5:EXO1,DNA2:BLM,WRN:p-S990,Ac-K1249-BRIP1:p-BRCA1-C complex:PALB2:p-T3387-BRCA2:SEM1:FIRRM:FIGNL1:p-T309-RAD51:RAD51AP1:CX3 complex [nucleoplasm] (active unit: FIRRM:FIGNL1) | FIRRM:FIGNL1:SPIDR [nucleoplasm] (active unit: FIRRM:FIGNL1)
The BTRR complex, composed of BLM, TOP3A, RMI1 and RMI2, dissolves double Holliday junctions by disentangling hemicatenane intermediates (Bocquet et al. 2014). This results in non-crossover products, where no exchange of genetic material happens between the sister chromatid that served as a template for the DNA repair synthesis and the repaired DNA duplex. SPIDR serves as a scaffold that connects the BTRR complex with the double Holliday junction through its simultaneous interaction with RAD51-coated DNA strands of the Holliday junction and BLM. SPIDR is needed for BTRR-mediated prevention of cross-over between sister chromatids (Wan et al. 2013). The complex of FIGNL1 and FIRRM is recruited to DNA damage foci through interaction of FIGNL1 with RAD51 (Yan and Chen 2013, Fernandes et al. 2018) and SPIDR (Yuan and Chen 2013). FIGNL1 and FIRRM inhibit formation of cross-overs during repair of DNA double strand breaks, which is consistent with the role of SPIDR (Fernandes et al. 2013).
Where:
  Holliday Junction:p-MRN:p-S1981,Ac-K3016-ATM:KAT5:EXO1,DNA2:BLM,WRN:p-S990,Ac-K1249-BRIP1:p-BRCA1-C complex:PALB2:p-T3387-BRCA2:SEM1:FIRRM:FIGNL1:p-T309-RAD51:RAD51AP1:CX3 complex = complex of FIRRM:FIGNL1, Holliday Junction:p-MRN:p-S1981,Ac-K3016-ATM:KAT5:EXO1,DNA2:BLM,WRN:p-S990,Ac-K1249-BRIP1:p-BRCA1-C complex:PALB2:p-T3387-BRCA2:SEM1:p-T309-RAD51:RAD51AP1:CX3 complex
  FIRRM:FIGNL1 = complex of FIGNL1, FIRRM
  FIRRM:FIGNL1:SPIDR = complex of SPIDR, FIRRM:FIGNL1
References, PMID: 24509834, 23509288

Reaction 10: FIRRM binds FIGNL1
Equation: FIGNL1 + FIRRM -> FIRRM:FIGNL1
Takes place in: nucleoplasm
FIRRM (also known as FLIP, Apolo1, or C1orf112) was initially isolated by tandem affinity purification (TAP) of FIGNL1-interacting proteins from human embryonic kidney cell line 293T (Yuan and Chen 2013). The complex of FIRRM and FIGNL1 was shown to be conserved from Arabidopsis to humans, and FIRRM has been proposed to act as a FIGNL1 adaptor (Fernandes et al. 2018).
References, PMID: 29608566, 23754376
Followed by: step 11, step 12

Reaction 11: FIGNL1 binds SPIDR
Equation: SPIDR + FIRRM:FIGNL1 -> FIRRM:FIGNL1:SPIDR
Takes place in: nucleoplasm
FIGNL1 binds SPIDR (also known as KIAA0146). The interaction involves the N-terminus of FIGNL1, but does not require the FRBD domain. SPIDR may enable recruitment of FIGNL1 to DNA damage sites even when the interaction of FIGNL1 with RAD51 is impaired (Yuan and Chen 2013).
References, PMID: 23754376

Reaction 12: FIGNL1 binds RAD51
Equation: FIRRM:FIGNL1 + Holliday Junction:p-MRN:p-S1981,Ac-K3016-ATM:KAT5:EXO1,DNA2:BLM,WRN:p-S990,Ac-K1249-BRIP1:p-BRCA1-C complex:PALB2:p-T3387-BRCA2:SEM1:p-T309-RAD51:RAD51AP1:CX3 complex -> Holliday Junction:p-MRN:p-S1981,Ac-K3016-ATM:KAT5:EXO1,DNA2:BLM,WRN:p-S990,Ac-K1249-BRIP1:p-BRCA1-C complex:PALB2:p-T3387-BRCA2:SEM1:FIRRM:FIGNL1:p-T309-RAD51:RAD51AP1:CX3 complex
Takes place in: nucleoplasm
FIGNL1 strongly binds to RAD51 and localizes to ionizing radiation-induced DNA damage foci. The interaction involves the N-terminal half of FIGNL1, requiring conserved residues 295-344 called FIGNL1's RAD51 binding domain (FRBD). The efficiency of homologous recombination repair (HRR) is impaired in cells with FIGNL1 depletion (Yuan and Chen 2013). The interaction between FIGNL1 and RAD51 is conserved between human and Arabidopsis. The FIGNL1 binding partner FIRRM (also known as Apolo1 or FLIP or C1orf112) does not directly interact with RAD51 but depletion of either FIRRM or FIGNL1 negatively regulates the formation or the turnover of RAD51 foci in Arabidopsis (Fernandes et al. 2018).
References, PMID: 29608566, 23754376

Members (35): ATM, BARD1, BLM, BRCA1, BRCA2, BRIP1, DNA2, EME1, EME2, EXO1, FIGNL1, FIRRM, GEN1, KAT5, MRE11, MUS81, NBN, PALB2, RAD50, RAD51, RAD51AP1, RAD51B, RAD51C, RAD51D, RBBP8, RMI1, RMI2, SEM1, SLX1A, SLX4, SPIDR, TOP3A, WRN, XRCC2, XRCC3

Pathway: Resolution of D-loop Structures through Holliday Junction Intermediates
Reactome R-HSA-5693568

Parent pathway: Resolution of D-Loop Structures

D-loops generated after strand invasion and DNA repair synthesis during homologous recombination repair (HRR) can be resolved through Holliday junction intermediates.
A D-loop can be cleaved by the complex of MUS81 and EME1 (MUS81:EME1) or MUS81 and EME2 (MUS81:EME2) and resolved without the formation of double Holliday junctions, generating cross-over products. All steps involved in this process have not been elucidated (Osman et al. 2003, Schwartz et al. 2012, Pepe and West 2014).
Alternatively, double Holliday junctions can be created by ligation of crossed-strand intermediates. Double Holliday junctions can then be resolved through the action of the BLM helicase complex known as BTRR (BLM:TOP3A:RMI1:RMI2) (Wan et al. 2013, Bocquet et al. 2014). BLM-mediated resolution of Holliday junction intermediates prevents sister chromatid exchange (SCE) between mitotic chromosomes and generates non-crossover products. SPIDR enables recruitment of the BTTR complex to the ionizing radiation-induced foci. The complex of FIGNL1 and FIRRM, which, through FIGNL1, simultaneously interacts with SPIDR (Yuan and Chen 2013) and RAD51 (Yuan and Chen 2013, Fernandes et al. 2018), may facilitate the function of SPIDR in promoting the no cross-over route of homologous recombination repair. Mitotic SCE can result in the loss-of-heterozygosity (LOH), which can make the cell homozygous for deleterious recessive mutations (e.g. in tumor suppressor genes) (Wu and Hickson 2003). Double Holliday junctions can also be resolved by cleavage, mediated by GEN1 or the SLX-MUS complex (composed of SLX1A:SLX4 heterodimer and a heterodimer of MUS81 and EME1 or, possibly, EME2). The resolvase activity of GEN1 and SLX-MUS predominantly results in crossover products, with SCE (Fekairi et al. 2009, Wyatt et al. 2013, Sarbajna et al. 2014).
References, PMID: 24371268, 24076221, 22645308, 19596236, 23509288, 24509834, 14685245, 29608566, 24831703, 23754376, 14527420